5430416N02Rik (MGI:MGI:1918676)
GO-CAM causal activity model. Organism: Mus musculus.

Annotated activities:
- 5430416N02Rik acts causally upstream of or within response to wounding [expression pattern: PMID 24917243]
- 5430416N02Rik has no recorded molecular function [no data found: GO_REF:0000015]
Other statements:
- 5430416N02Rik has no recorded location [no data found: GO_REF:0000015]